Reaction: Tetrahydroalstonine + [Reduced NADPH---hemoprotein reductase] + Oxygen <=> Alstonine + [Oxidized NADPH---hemoprotein reductase] + 2 H2O + 2 H+
KEGG reaction R12282

[Equation]
Tetrahydroalstonine + [Reduced NADPH---hemoprotein reductase] + Oxygen <=> Alstonine + [Oxidized NADPH---hemoprotein reductase] + 2 H2O + 2 H+

[Compounds]
H2O (C00001, H2O)
Oxygen (C00007, O2)
H+ (C00080, H)
[Reduced NADPH---hemoprotein reductase] (C03024)
[Oxidized NADPH---hemoprotein reductase] (C03161)
Alstonine (C09028, C21H20N2O3)
Tetrahydroalstonine (C11682, C21H24N2O3)

[Substrate-product pairs]
Alstonine / Tetrahydroalstonine (RC01641)

[Pathways]
Indole alkaloid biosynthesis (map00901)
Biosynthesis of secondary metabolites (map01110)

[Enzymes]
(EC 1.14.14.-)

[Orthologs]
alstonine synthase (CYP71AY1, K23494)

[Comment]
alstonine synthase
